LTB4R (Homo sapiens): relations recorded in PhosphoSitePlus

LTB4R has its phosphorylation controlled by GRK6 [PMID 12077128, 20058876, 22707565, 23911959, 30131369, 37788324].